Data on one enzyme class from the literature (BRENDA)
Reaction: UDP-2,4-diacetamido-2,4,6-trideoxy-beta-L-altropyranose + H2O = 2,4-diacetamido-2,4,6-trideoxy-beta-L-altropyranose + UDP

Natural substrates and products:
- UDP-2,4-diacetamido-2,4,6-trideoxy-beta-L-altropyranose + H2O -> 2,4-diacetamido-2,4,6-trideoxy-beta-L-altropyranose + UDP; Helicobacter pylori, Helicobacter pylori P12 [Wahid 2016]
- UDP-2,4-diacetamido-2,4,6-trideoxy-beta-L-altropyranose + H2O -> 2,4-diacetamido-2,4,6-trideoxy-beta-L-altropyranose + UDP (the enzyme is involved in biosynthesis of pseudaminic acid (i.e. 5,7-diacetamido-3,5,7,9-tetradeoxy-L-glycero-alpha-L-manno-nonulosonic acid). Flagella of Campylobacter jejuni are important virulence determinants, whose proper assembly and function are dependent upon glycosylation at multiple positions by sialic acid-like sugars, such as 5,7-diacetamido-3,5,7,9-tetradeoxy-L-glycero-L-manno-nonulosonic acid (pseudaminic acid)); Campylobacter jejuni [Rangarajan 2009]
- UDP-2,4-diacetamido-2,4,6-trideoxy-beta-L-altropyranose + H2O -> 2,4-diacetamido-2,4,6-trideoxy-beta-L-altropyranose + UDP (the enzyme is involved in biosynthesis of pseudaminic acid (i.e. 5,7-diacetamido-3,5,7,9-tetradeoxy-L-glycero-alpha-L-manno-nonulosonic acid). The large value of the specificity constant suggests that hydrolysis of UDP-2,4-diacetamido-2,4,6-trideoxy-beta-L-altropyranose is the biologically relevant reaction catalyzed by this enzyme); Campylobacter jejuni [Liu 2006]

Substrates and products:
- molecular modeling identifies a His17-coordinated water molecule as the putative nucleophile and suggests the UDP-sugar substrate adopts a twist-boat conformation upon binding to PseG, enhancing the exposure of the anomeric bond cleaved and favoring inversion at C1; Campylobacter jejuni [Rangarajan 2009]
- UDP-2,4-diacetamido-2,4,6-trideoxy-beta-L-altropyranose + H2O -> 2,4-diacetamido-2,4,6-trideoxy-beta-L-altropyranose + UDP (His17 functions as an active site base, thereby activating the nucleophilic water molecule for attack of the anomeric C-O bond of the UDP-sugar. No activity was observed with UDP-4-amino-4,6-dideoxy-beta-L-AltNAc or UDP-2,4-diacetamido-2,4,6-trideoxy-alpha-D-glucopyranose or UDP-2,4-diacetamido-bacillosamine); Campylobacter jejuni [Rangarajan 2009]
- UDP-2,4-diacetamido-2,4,6-trideoxy-beta-L-altropyranose + H2O -> 2,4-diacetamido-2,4,6-trideoxy-beta-L-altropyranose + UDP (catalyzes the reaction via a C-O bond cleavage mechanism with inversion of stereochemistry at C-1. No detectable activity with UDP-GlcNAc and an extremely low level of activity (less than 1%) with the biosynthetic precursor, UDP-4-amino-2,4,6-trideoxy-beta-L-AltNAc, indicating that the enzyme exhibits substrate specificity. A solvent derived oxygen atom is incorporated into the sugar during hydrolysis and is consistent with a C-O bond cleavage mechanism in which water directly attacks the anomeric carbon to displace UDP); Campylobacter jejuni [Liu 2006]

Metals and ions:
- this enzyme is independent of the presence of divalent metal ions; Campylobacter jejuni [Liu 2006]

Inhibitors (-):
- EDTA (weak inhibition); Campylobacter jejuni [Liu 2006]

KM:
- 0.174 mM for UDP-2,4-diacetamido-2,4,6-trideoxy-beta-L-altropyranose (pH 7.5, 37°C); Campylobacter jejuni [Liu 2006]
- 0.25 mM for UDP-2,4-diacetamido-2,4,6-trideoxy-beta-L-altropyranose (pH 7.3, 37°C, wild-type enzym); Campylobacter jejuni [Rangarajan 2009]
- 0.44 mM for UDP-2,4-diacetamido-2,4,6-trideoxy-beta-L-altropyranose (pH 7.3, 37°C, mutant enzyme N255A); Campylobacter jejuni [Rangarajan 2009]
- 0.88 mM for UDP-2,4-diacetamido-2,4,6-trideoxy-beta-L-altropyranose (pH 7.3, 37°C, mutant enzyme Y78F); Campylobacter jejuni [Rangarajan 2009]
- 1.3 mM for UDP-2,4-diacetamido-2,4,6-trideoxy-beta-L-altropyranose (pH 7.3, 37°C, mutant enzyme H17N); Campylobacter jejuni [Rangarajan 2009]

kcat:
- 0.27 s-1 for UDP-2,4-diacetamido-2,4,6-trideoxy-beta-L-altropyranose (pH 7.3, 37°C, mutant enzyme N255A); Campylobacter jejuni [Rangarajan 2009]
- 2.8 s-1 for UDP-2,4-diacetamido-2,4,6-trideoxy-beta-L-altropyranose (pH 7.3, 37°C, mutant enzyme H17N); Campylobacter jejuni [Rangarajan 2009]
- 25 s-1 for UDP-2,4-diacetamido-2,4,6-trideoxy-beta-L-altropyranose (pH 7.3, 37°C, wild-type enzym); Campylobacter jejuni [Rangarajan 2009]
- 26.6 s-1 for UDP-2,4-diacetamido-2,4,6-trideoxy-beta-L-altropyranose (pH 7.5, 37°C); Campylobacter jejuni [Liu 2006]
- 8.3 s-1 for UDP-2,4-diacetamido-2,4,6-trideoxy-beta-L-altropyranose (pH 7.3, 37°C, mutant enzyme Y78F); Campylobacter jejuni [Rangarajan 2009]

kcat/KM:
- 0.6 mM-1 s-1 for UDP-2,4-diacetamido-2,4,6-trideoxy-beta-L-altropyranose (pH 7.3, 37°C, mutant enzyme N255A); Campylobacter jejuni [Rangarajan 2009]
- 100 mM-1 s-1 for UDP-2,4-diacetamido-2,4,6-trideoxy-beta-L-altropyranose (pH 7.3, 37°C, wild-type enzym); Campylobacter jejuni [Rangarajan 2009]
- 152.9 mM-1 s-1 for UDP-2,4-diacetamido-2,4,6-trideoxy-beta-L-altropyranose (pH 7.5, 37°C); Campylobacter jejuni [Liu 2006]
- 2.1 mM-1 s-1 for UDP-2,4-diacetamido-2,4,6-trideoxy-beta-L-altropyranose (pH 7.3, 37°C, mutant enzyme H17N); Campylobacter jejuni [Rangarajan 2009]
- 9.4 mM-1 s-1 for UDP-2,4-diacetamido-2,4,6-trideoxy-beta-L-altropyranose (pH 7.3, 37°C, mutant enzyme Y78F); Campylobacter jejuni [Rangarajan 2009]

Function:
- physiological function (the enzyme is involved in biosynthesis of pseudaminic acid (i.e. 5,7-diacetamido-3,5,7,9-tetradeoxy-L-glycero-alpha-L-manno-nonulosonic acid). Flagella of Campylobacter jejuni are important virulence determinants, whose proper assembly and function are dependent upon glycosylation at multiple positions by sialic acid-like sugars, such as pseudaminic acid (i.e. 5,7-diacetamido-3,5,7,9-tetradeoxy-L-glycero-alpha-L-manno-nonulosonic acid)); Campylobacter jejuni [Rangarajan 2009]
- physiological function (the flagellin proteins in pathogenic bacteria such as Campylobacter jejuni and Helicobacter pylori are heavily glycosylated with the pseudaminic acid (i.e. 5,7-diacetamido-3,5,7,9-tetradeoxy-L-glycero-alpha-L-manno-nonulosonic acid). The presence of this posttranslational modification is absolutely required for assembly of functional flagella. Since motility is required for colonization, pseudaminic acid biosynthesis represents a virulence factor in these bacteria); Campylobacter jejuni [Liu 2006]

Localisation:
- cytoplasm; Helicobacter pylori [Wahid 2016]

Variants:
- H17F (almost complete inactivation); Campylobacter jejuni [Rangarajan 2009]
- H17L (almost complete inactivation); Campylobacter jejuni [Rangarajan 2009]
- H17N (kcat/KM for UDP-2,4-diacetamido-2,4,6-trideoxy-beta-L-altropyranose is 9.4% of the wild-type value); Campylobacter jejuni [Rangarajan 2009]
- N255A (kcat/KM for UDP-2,4-diacetamido-2,4,6-trideoxy-beta-L-altropyranose is 0.64% of the wild-type value); Campylobacter jejuni [Rangarajan 2009]
- Y78F (kcat/KM for UDP-2,4-diacetamido-2,4,6-trideoxy-beta-L-altropyranose is 2.1% of the wild-type value); Campylobacter jejuni [Rangarajan 2009]

Subunits:
- x * 33100, calculated from amino acid sequence; Helicobacter pylori [Wahid 2016]
- monomer (1 * 32383, calculated from sequence); Campylobacter jejuni [Rangarajan 2009]

Molecular weight:
- 32380 Da (His6-tagged enzyme, electrospray ionization mass spectrometry); Campylobacter jejuni [Rangarajan 2009]
- 32383 Da (1 * 32383, calculated from sequence); Campylobacter jejuni [Rangarajan 2009]

pH optimum:
- 7.3 (assay at); Campylobacter jejuni [Rangarajan 2009]
- 7.5 (assay at); Campylobacter jejuni [Liu 2006]

Temperature optimum:
- 37 °C (assay at); Campylobacter jejuni [Liu 2006, Rangarajan 2009]

pI:
- 6.8 (calculated from amino acid sequence); Helicobacter pylori [Wahid 2016]

Crystal structure:
- crystal structures of Campylobacter jejuni PseG in apo-form and as a complex with its UDP product at 1.8 and 1.85 A resolution.; Campylobacter jejuni [Rangarajan 2009]

Cloning:
- overexpression in Escherichia coli; Campylobacter jejuni [Liu 2006]

Purification:
- wild-type and mutant enzymes; Campylobacter jejuni [Rangarajan 2009]

Enzyme: EC 3.6.1.57: UDP-2,4-diacetamido-2,4,6-trideoxy-beta-L-altropyranose hydrolase.
Class: Hydrolases > Acting on acid anhydrides > In phosphorus-containing anhydrides
Synonyms: Cj1312, PseG, UDP-6-deoxy-AltdiNAc hydrolase, UDP-sugar hydrolase
MetaCyc pathways: CMP-pseudaminate biosynthesis
Protein:
- B6JKQ3; Helicobacter pylori, Helicobacter pylori P12 [Wahid 2016]
- pseG (Q0P8U5); Campylobacter jejuni [Liu 2006, Rangarajan 2009]
Names used:
- Cj1312; Campylobacter jejuni [Liu 2006]
- PseG; Campylobacter jejuni, Helicobacter pylori [Liu 2006, Rangarajan 2009, Wahid 2016]
- UDP-6-deoxy-AltdiNAc hydrolase; Campylobacter jejuni [Liu 2006]
- UDP-sugar hydrolase; Helicobacter pylori [Wahid 2016]

References:
[Liu 2006] Liu, F.; Tanner, M.E. PseG of pseudaminic acid biosynthesis: a UDP-sugar hydrolase as a masked glycosyltransferase (2006), J. Biol. Chem., 281, 20902-20909.
[Rangarajan 2009] Rangarajan, E.S.; Proteau, A.; Cui, Q.; Logan, S.M.; Potetinova, Z.; Whitfield, D.; Purisima, E.O.; Cygler, M.; Matte, A.; Sulea, T.; Schoenhofen, I.C. Structural and functional analysis of Campylobacter jejuni PseG: a udp-sugar hydrolase from the pseudaminic acid biosynthetic pathway (2009), J. Biol. Chem., 284, 20989-21000.
[Wahid 2016] Wahid, S. Molecular modelling and structural analysis of the Helicobacter pylori pseudaminic acid biosynthesis UDP-sugar hydrolase PseG (2016), Int. J. Pharm. Sci. Rev. Res., 41, 168-172 .